prion protein
KEGG ortholog K05634
Symbol: PRNP, PrP, CD230

Pathways:
- Ferroptosis (map04216)
- Prion disease (map05020)
- Pathways of neurodegeneration - multiple diseases (map05022)

Diseases:
- Prion disease (H00061)
- Huntington disease-like syndrome (H01243)

Functional classification:
- KEGG Orthology (KO) > Brite Hierarchies > Protein families: signaling and cellular processes > Exosome
- KEGG Orthology (KO) > Brite Hierarchies > Protein families: signaling and cellular processes > CD molecules
- KEGG Orthology (KO) > Brite Hierarchies > Protein families: signaling and cellular processes > Glycosaminoglycan binding proteins
- KEGG Orthology (KO) > Brite Hierarchies > Protein families: signaling and cellular processes > Glycosylphosphatidylinositol (GPI)-anchored proteins
- Exosome > Exosomal proteins > Exosomal proteins of other body fluids (saliva and urine)
- CD molecules > Proteins
- Glycosaminoglycan binding proteins > Heparan sulfate / Heparin > Others
- Glycosylphosphatidylinositol (GPI)-anchored proteins > Others

Genes in model organisms:
- Homo sapiens (human): PRNP
- Mus musculus (house mouse): Prnp
- Rattus norvegicus (rat): Prnp

Cross-references:
- TC: 1.C.48.1.1 1.C.48.1.2

References:
- Kretzschmar HA et al. Molecular cloning of a human prion protein cDNA. DNA 5:315-24 (1986) PMID:3755672
- Mani K et al. Prion, amyloid beta-derived Cu(II) ions, or free Zn(II) ions support S-nitroso-dependent autocleavage of glypican-1 heparan sulfate. J Biol Chem 278:38956-65 (2003) doi:10.1074/jbc.M300394200
